Organism: Dictyostelium discoideum (Social amoeba)

Sub-pathway: acetoacetate and fumarate from L-phenylalanine
Step 1 of 6: Phenylalanine-4-hydroxylase, gene pah, UniProt Q54XS1, EC 1.14.16.1, 1.14.16.4
  (6R)-L-erythro-5,6,7,8-tetrahydrobiopterin + L-phenylalanine + O2 => (4aS,6R)-4a-hydroxy-L-erythro-5,6,7,8-tetrahydrobiopterin + L-tyrosine [RHEA:20273] PMID:18835579
  (6R)-L-erythro-5,6,7,8-tetrahydrobiopterin + L-tryptophan + O2 => 5-hydroxy-L-tryptophan + (4aS,6R)-4a-hydroxy-L-erythro-5,6,7,8-tetrahydrobiopterin [RHEA:16709] PMID:18835579
  Cofactors: Fe(2+)
  Function: Catalyzes the hydroxylation of L-phenylalanine (PubMed:18835579). Hydroxylates L-tryptophan to 5-hydroxy-L-tryptophan but does not hydroxylate L-tyrosine to L-DOPA (PubMed:18835579). It uses D-threo-tetrahydrodictyopterin (DH4), also known as dictyoperin, as a cofactor.
Step 2 of 6: Tyrosine aminotransferase, gene tat, UniProt Q54K95, EC 2.6.1.5
  L-tyrosine + 2-oxoglutarate = 3-(4-hydroxyphenyl)pyruvate + L-glutamate [RHEA:15093]
  Cofactors: pyridoxal 5'-phosphate
Step 3 of 6: 4-hydroxyphenylpyruvate dioxygenase, gene hpd, UniProt Q76NV5, EC 1.13.11.27
  3-(4-hydroxyphenyl)pyruvate + O2 = homogentisate + CO2 [RHEA:16189]
  Cofactors: Fe cation
Step 4 of 6: Homogentisate 1,2-dioxygenase, gene hgd, UniProt Q54QI4, EC 1.13.11.5
  homogentisate + O2 = 4-maleylacetoacetate + H(+) [RHEA:15449]
  Cofactors: Fe cation
Step 5 of 6: Maleylacetoacetate isomerase, gene mai, UniProt Q54YN2, EC 5.2.1.2
  4-maleylacetoacetate = 4-fumarylacetoacetate [RHEA:14817]
  Cofactors: glutathione
Step 6 of 6: Fumarylacetoacetase, gene fah, UniProt Q1ZXQ1, EC 3.7.1.2
  4-fumarylacetoacetate + H2O = acetoacetate + fumarate + H(+) [RHEA:10244]
  Cofactors: Ca(2+), Mg(2+)

Pathway: L-phenylalanine degradation (amino-acid degradation) in Dictyostelium discoideum (Social amoeba).
